# rhodopsin kinase
KEGG ortholog K00909
Symbol: GRK1_7
EC: 2.7.11.14

[Pathways]
* Chemokine signaling pathway (map04062)
* Endocytosis (map04144)
* Phototransduction (map04744)

[Diseases]
* Congenital stationary night blindness (H00787)

[Functional classification]
* KEGG Orthology (KO) > Brite Hierarchies > Protein families: metabolism > Protein kinases
* Enzymes > 2. Transferases > 2.7  Transferring phosphorus-containing groups > 2.7.11  Protein-serine/threonine kinases > 2.7.11.14  rhodopsin kinase
* Protein kinases > Serine/threonine kinases: AGC group > GRK family [OT]

[Genes in model organisms]
* Homo sapiens (human): GRK7, GRK1
* Mus musculus (house mouse): Grk1
* Rattus norvegicus (rat): Grk1
* Danio rerio (zebrafish): grk7b, grk1b, grk1a, grk7a

[Cross-references]
* GO: 0050254

[References]
* Chen CK et al. Characterization of human GRK7 as a potential cone opsin kinase. Mol Vis 7:305-13 (2001)
* Vroon A et al. GRKs and arrestins: regulators of migration and inflammation. J Leukoc Biol 80:1214-21 (2006) doi:10.1189/jlb.0606373
